EPHA4
Mus musculus, iPTMnet

Note: the organism is that of the substrates

Substrates (phosphorylation sites) (1):
- Cdk5 (cyclin dependent kinase 5): Y15 (UniProt); PMID 10896159
